Schematic illustrating the role of Nupr1 in METH-induced apoptosis and autophagy in neuronal cells
Nupr1 Modulates Methamphetamine-Induced Dopaminergic Neuronal Apoptosis and Autophagy through CHOP-Trib3-Mediated Endoplasmic Reticulum Stress Signaling Pathway. Xiang Xu, et al. Front Mol Neurosci. 2017;10:203. PMC5483452, Figure 8

A schematic illustrating the role of Nupr1 in METH-induced apoptosis and autophagy in neuronal cells. METH exposure induces Nupr1 expression. Nupr1 mediates METH-induced apoptosis and autophagy in neuronal cells via triggering endoplasmic reticulum (ER) stress. CHOP as an ER stress marker protein can mediate METH-induced apoptosis through activating effector caspases, such as caspase-3, which is one of main executor targets to cleave PARP. Cleaved PARP facilitates cellular disassembly and serves as a marker of neuronal cell apoptosis. Trib3 is also an ER stress marker protein that can inhibit the phosphorylation of AKT and mTOR. As a classic inhibitor of autophagy, decreased phosphorylated mTOR increases the expression of Beclin-1, which activates the conversion of LC3-I to LC3-II, thereby inducing autophagy in neuronal cells.

Possible Homo sapiens genes, matched automatically to the figure's text: NUPR1, TRIB3, MTOR
